GM2 gangliosidoses
KEGG disease H00124
Category: Inherited metabolic disorder, Lysosomal disease

GM2 gangliosidoses (GM2G) are a group of autosomal recessive lysosomal storage disorders caused by deficiency of beta-hexosaminiase or the noncatalytic GM2 activator in glycosphingolipid catabolism. The enzymatic defect results in the accumulation of GM2 ganglioside in neurons that mainly affects motor and spinocerebellar function. Mutations of the HEXA gene cause deficiency of the beta-hexosaminidase A and result in Tay-Sachs disease. Mutations of the HEXB gene, encoding the beta-subunit, cause deficiency of both enzymes (beta-hexosaminidase A and B), leading to Sandhoff disease. Deficiency of the GM2 activator protein, which mediates the interaction between the water-soluble beta-hexosaminidase A and GM2 ganglioside, causes the AB variant of GM2 gangliosidosis.

Genes
* (GM2G1) HEXA (hexosaminidase subunit alpha)
* (GM2G2) HEXB (hexosaminidase subunit beta)
* (GM2AB) GM2A (ganglioside GM2 activator)

Pathways
* Lysosome (hsa04142)
* Glycosaminoglycan degradation (hsa00531)
* Other glycan degradation (hsa00511)
* Glycosphingolipid biosynthesis - globo and isoglobo series (hsa00603)
* Glycosphingolipid biosynthesis - ganglio series (hsa00604)

Networks
* Sphingolipid degradation (nt06014)
* Lysosome (nt06551)

Parent group
* Gangliosidosis
* Sphingolipidosis
* Lysosomal storage disease

Subgroups
* Tay-Sachs disease (GM2G1)
* Sandhoff disease (GM2G2)
* GM2-gangliosidosis AB variant (GM2AB)

Classification
* Human diseases in ICD-11 classification > 05 Endocrine, nutritional or metabolic diseases > Metabolic disorders > Inborn errors of metabolism > 5C56  Lysosomal diseases
* Pathway-based classification of diseases > Lipid/glycolipid metabolism > nt06014  Sphingolipid degradation
* Pathway-based classification of diseases > Cellular processes > nt06551  Lysosome

Cross-references
* ICD-11: 5C56.00
* MeSH: D020143 D049290
* OMIM: 272750

References
* Winchester B. Lysosomal metabolism of glycoproteins. Glycobiology 15:1R-15R (2005) doi:10.1093/glycob/cwi041
* Myerowitz R et al. Molecular pathophysiology in Tay-Sachs and Sandhoff diseases as revealed by gene expression profiling. Hum Mol Genet 11:1343-50 (2002) doi:10.1093/hmg/11.11.1343
* Maegawa GH et al. Substrate reduction therapy in juvenile GM2 gangliosidosis. Mol Genet Metab 98:215-24 (2009) doi:10.1016/j.ymgme.2009.06.005
* Schroder M et al. A mutation in the gene of a glycolipid-binding protein (GM2 activator) that causes GM2-gangliosidosis variant AB. FEBS Lett 290:1-3 (1991) PMID:1915858 [GM2AB]
